Text mining of the figure suggests these Homo sapiens genes: DHRS3, RETSAT, AOX1, ALDH1A2, RDH10, RBP4, CYP26A1, CYP26B1, RGR

Caption: RA Metabolic pathways affected by DEAB and TTNPB treatments. Pathway names are indicated in bold and boxed, and the specific reactions and metabolites are enclosed in blue. Gene names are indicated in green. Arrows near the genes indicate up- or down-regulation, respectively, in DEAB (blue) or TTNPB (red) with respect to CTRL. Arrows and names in grey refer to non-modified pathways. Dashed lines indicate that the action could be in different pathways or metabolic steps. Drawing prepared by authors using Microsoft PowerPoint.
Paper: An improved de novo assembling and polishing of Solea senegalensis transcriptome shed light on retinoic acid signalling in larvae. José Córdoba-Caballero, et al. Sci Rep. 2020;10:20654. PMC7691524, F7
Pathway figure: RA Metabolic pathways affected by DEAB and TTNPB treatments
